MNXR203836: reaction in the MetaNetX namespace

Reaction: CMP (MNXM1103302) + an N(4)-{alpha-Neu5Ac-(2->6)-beta-D-Gal-(1->4)-beta-D-GlcNAc-(1->2)-alpha-D-Man-(1->3)-[beta-D-GlcNAc-(1->4)]-[beta-D-Gal-(1->4)-beta-D-GlcNAc-(1->2)-alpha-D-Man-(1->6)]-beta-D-Man-(1->4)-beta-D-GlcNAc-(1->4)-[alpha-L-Fuc-(1->6)]-beta-D-GlcNAc}-L-asparaginyl-[protein] (MNXM1563557) = CMP-N-acetyl-beta-neuraminate (MNXM1103953) + an N(4)-{beta-D-Gal-(1->4)-beta-D-GlcNAc-(1->2)-alpha-D-Man-(1->3)-[beta-D-GlcNAc-(1->4)]-[beta-D-Gal-(1->4)-beta-D-GlcNAc-(1->2)-alpha-D-Man-(1->6)]-beta-D-Man-(1->4)-beta-D-GlcNAc-(1->4)-[alpha-L-Fuc-(1->6)]-beta-D-GlcNAc}-L-asparaginyl-[protein] (MNXM1563551)
Not balanced or not checked.
Compounds:
- CMP (MNXM1103302; chebi:60377), C9H12N3O8P, charge -2, SMILES NC1=NC(=O)N([C@@H]2O[C@H](COP(=O)([O-])[O-])[C@@H](O)[C@H]2O)C=C1
- an N(4)-{alpha-Neu5Ac-(2->6)-beta-D-Gal-(1->4)-beta-D-GlcNAc-(1->2)-alpha-D-Man-(1->3)-[beta-D-GlcNAc-(1->4)]-[beta-D-Gal-(1->4)-beta-D-GlcNAc-(1->2)-alpha-D-Man-(1->6)]-beta-D-Man-(1->4)-beta-D-GlcNAc-(1->4)-[alpha-L-Fuc-(1->6)]-beta-D-GlcNAc}-L-asparaginyl-[protein] (MNXM1563557; rheaG:20289)
- CMP-N-acetyl-beta-neuraminate (MNXM1103953; chebi:57812), C20H29N4O16P, charge -2, SMILES CC(=O)N[C@H]1[C@H]([C@H](O)[C@H](O)CO)O[C@](OP(=O)([O-])OC[C@H]2O[C@@H](N3C=CC(N)=NC3=O)[C@H](O)[C@@H]2O)(C(=O)[O-])C[C@@H]1O
- an N(4)-{beta-D-Gal-(1->4)-beta-D-GlcNAc-(1->2)-alpha-D-Man-(1->3)-[beta-D-GlcNAc-(1->4)]-[beta-D-Gal-(1->4)-beta-D-GlcNAc-(1->2)-alpha-D-Man-(1->6)]-beta-D-Man-(1->4)-beta-D-GlcNAc-(1->4)-[alpha-L-Fuc-(1->6)]-beta-D-GlcNAc}-L-asparaginyl-[protein] (MNXM1563551; rheaG:20266)

The same reaction in each source database:
- Rhea 84035: an N(4)-{beta-D-Gal-(1->4)-beta-D-GlcNAc-(1->2)-alpha-D-Man-(1->3)-[beta-D-GlcNAc-(1->4)]-[beta-D-Gal-(1->4)-beta-D-GlcNAc-(1->2)-alpha-D-Man-(1->6)]-beta-D-Man-(1->4)-beta-D-GlcNAc-(1->4)-[alpha-L-Fuc-(1->6)]-beta-D-GlcNAc}-L-asparaginyl-[protein] + CMP-N-acetyl-beta-neuraminate = an N(4)-{alpha-Neu5Ac-(2->6)-beta-D-Gal-(1->4)-beta-D-GlcNAc-(1->2)-alpha-D-Man-(1->3)-[beta-D-GlcNAc-(1->4)]-[beta-D-Gal-(1->4)-beta-D-GlcNAc-(1->2)-alpha-D-Man-(1->6)]-beta-D-Man-(1->4)-beta-D-GlcNAc-(1->4)-[alpha-L-Fuc-(1->6)]-beta-D-GlcNAc}-L-asparaginyl-[protein] + CMP + H(+)
